Possible Homo sapiens genes, matched automatically to the figure's text: PTCRA, TNK2, L1CAM

Caption: A. S. enterica encodes a one-enzyme and a two-enzyme pathway for acetate activation. The one-enzyme pathway is composed of acetyl-CoA synthetase (Acs), whose activity is modulated post-translationally by the protein acetyltransferase (Pat) and sirtuin deacetylase (CobB) enzymes. The two-enzyme pathway is comprised of acetate kinase (Ack) and phosphotransacetylase (Pta). B. Growth behavior of Δacs Δpta S. enterica strain JE13238 as a function of SlAcsWT. Experiments were performed on NCE minimal medium supplemented with acetate (10 mM), at 37°C using a microtiter plate and a plate reader (Bio-Tek Instruments). Synthesis of SlAcsWT was ectopically encoded (plasmid pSlAcs6) and induced using L-(+)-arabinose (5 mM). Cloning vector (pBAD30) lacking S. lividans acs+ was used as negative control. All S.D. <0.01 absorbance units.
Paper: Determinants within the C-Terminal Domain of Streptomyces lividans Acetyl-CoA Synthetase that Block Acetylation of Its Active Site Lysine In Vitro by the Protein Acetyltransferase (Pat) Enzyme. Alex C. Tucker, et al. PLoS One. 2014;9(6):e99817. PMC4053389, Figure 1
Pathway figure: Determinants within the C-Terminal Domain of Streptomyces lividans Acetyl-CoA Synthetase that Block Acetylation of Its Active Site Lysine In Vitro by the Protein Acetyltransferase (Pat) Enzyme
